# Dol-P-Man:Man(7)GlcNAc(2)-PP-Dol alpha-1,6-mannosyltransferase (ALG12, YNR030W, UniProt P53730); also called Asparagine-linked glycosylation protein 12, Dolichyl-P-Man:Man(7)GlcNAc(2)-PP-dolichyl-alpha-1,6-mannosyltransferase, Extracellular mutant protein 39, Mannosyltransferase ALG12

Organism: Saccharomyces cerevisiae S288C
EC: 2.4.1.260
General function: protein N-linked glycosylation
Specific function: Adds the eighth mannose residue in an alpha-1,6 linkage onto the dolichol-PP-oligosaccharide precursor (dolichol-PP-Man(7)GlcNAc(2)) required for protein glycosylation.

## Pathways
N-Glycan biosynthesis (PW002501); N-Glycan biosynthesis (ec00510)

## Reactions
(Mannosyl)7-(N-acetylglucosaminyl)2-diphosphodolichol + dolichyl β-D-mannosyl phosphate => (Mannosyl)8-(N-acetylglucosaminyl)2-diphosphodolichol + Dolichol phosphate + hydron

## Metabolites
hydron; Dolichol phosphate; (Mannosyl)7-(N-acetylglucosaminyl)2-diphosphodolichol; (Mannosyl)8-(N-acetylglucosaminyl)2-diphosphodolichol; dolichyl β-D-mannosyl phosphate

## Gene Ontology
Function: integral component of membrane; endoplasmic reticulum membrane; dolichol-linked oligosaccharide biosynthetic process; protein N-linked glycosylation; alpha-1,6-mannosyltransferase activity; dol-P-Man:Man(7)GlcNAc(2)-PP-Dol alpha-1,6-mannosyltransferase activity; protein glycosylation